Pathway: S-adenosyl-L-methionine biosynthesis
Organism: Listeria monocytogenes serotype 4a (strain HCC23)

Class: Amino-acid biosynthesis

Sub-pathway: S-adenosyl-L-methionine from L-methionine
Step 1 of 1: S-adenosylmethionine synthase, gene metK (LMHCC_0901), UniProt B8DFQ7, EC 2.5.1.6
  L-methionine + ATP + H2O = S-adenosyl-L-methionine + phosphate + diphosphate [RHEA:21080]
  Cofactors: Mg(2+), K(+)
  Location: Cytoplasm
  Evidence for the pathway: by sequence model
